Possible Homo sapiens genes, matched automatically to the figure's text: LIF, TPO, EPO, IL3, JAK2, STAT3

Caption: In many types of leukemia, STAT5 and/or STAT3 are constitutively activated by JAK2 signaling from receptors of diverse cytokines/growth factors, or directly by JAK2V617F, a hallmark of myeloproliferative neoplasms (MPN). In addition to this canonical pathway, both JAK2 and JAK2V617F can activate chromatin by phosphorylation of tyrosine 41 of the histone H3 (H3Y41) and displacement of the inhibitory protein HP1 from chromatin. Target genes in the canonical JAK/STAT pathway, along with those through the epigenetic mechanism, are persistently activated in transformed cells to promote cell survival and proliferation, as well as to alter differentiation programs. GM-CSF: granulocyte-macrophage colony stimulating factor; LIF: leukemia inhibitory factor; EPO: erythropoietin; TPO: thrombopoietin.
Paper: HiJAKing the Epigenome in Leukemia and Lymphoma. Amanda C. Drennan, et al. Leuk Lymphoma. ;58(11):2540-2547. PMC5764090, Figure 1
Pathway figure: HiJAKing the Epigenome in Leukemia and Lymphoma
